Reactions and enzymes of one metabolic pathway
- phosphoglycerate mutase (2,3-diphosphoglycerate-dependent) (EC 5.4.2.11) [Homo sapiens PGAM1, PGAM2, PGAM4, BPGM; Mus musculus Pgam1, Pgam2, Bpgm; Saccharomyces cerevisiae S288C GPM1, GPM2, GPM3; Escherichia coli K-12 gpmA; Arabidopsis thaliana gpmA1, gpmA2]; phosphoglycerate mutase (2,3-diphosphoglycerate-independent) (EC 5.4.2.12) [Escherichia coli K-12 gpmI; Arabidopsis thaliana PGM1, PGM2; Bacillus subtilis subsp. subtilis str. 168 gpmI]: 2-phospho-D-glycerate = 3-phospho-D-glycerate
   note: natural substrates
   ids: KEGG R01518; MetaCyc 3PGAREARR-RXN,RXN-15513; SABIO-RK 7641; BRENDA BR17
- phosphopyruvate hydratase (EC 4.2.1.11) [Homo sapiens ENO4, ENO1, ENO3, ENO2; Mus musculus Eno4, Eno1, Eno3, Eno2; Saccharomyces cerevisiae S288C ENO1, ENO2, ERR1, ERR2, ERR3; Escherichia coli K-12 eno; Arabidopsis thaliana ENO1, ENO2, ENO3; Bacillus subtilis subsp. subtilis str. 168 eno]: 2-phospho-D-glycerate = phosphoenolpyruvate + H2O
   note: natural substrates
   ids: KEGG R00658; MetaCyc 2PGADEHYDRAT-RXN; SABIO-RK 8; BRENDA BR3384
- pyruvate kinase (EC 2.7.1.40) [Homo sapiens PKM, PKLR; Mus musculus Pkm, Pklr; Saccharomyces cerevisiae S288C CDC19, PYK2; Escherichia coli K-12 pykF, pykA; Arabidopsis thaliana At4g26390, PKP1, PKP2, PKP3, PKP4; Bacillus subtilis subsp. subtilis str. 168 pyk]: ATP + pyruvate = ADP + phosphoenolpyruvate
   note: natural substrates
   ids: KEGG R00200; MetaCyc PEPDEPHOS-RXN; SABIO-RK 9; BRENDA BR47778
- pyruvate dehydrogenase system (EC 1.2.1.104); pyruvate dehydrogenase (acetyl-transferring) (EC 1.2.4.1) [Homo sapiens PDHA2, PDHA1, PDHB; Mus musculus Pdha2, Pdha1, Pdhb; Saccharomyces cerevisiae S288C PDA1, PDB1; Escherichia coli K-12 aceE; Arabidopsis thaliana E1 ALPHA, IAR4, PDH-E1 ALPHA, PDH2, PDH-E1 BETA, E1-BETA-2; Bacillus subtilis subsp. subtilis str. 168 pdhA, pdhB]; oxoglutarate dehydrogenase (succinyl-transferring) (EC 1.2.4.2) [Homo sapiens OGDH, OGDHL; Mus musculus Ogdh; Saccharomyces cerevisiae S288C KGD1; Escherichia coli K-12 sucA; Bacillus subtilis subsp. subtilis str. 168 odhA]; 3-methyl-2-oxobutanoate dehydrogenase (2-methylpropanoyl-transferring) (EC 1.2.4.4) [Homo sapiens BCKDHA, BCKDHB; Mus musculus Bckdha, Bckdhb; Arabidopsis thaliana At1g21400, At5g09300, BCDH BETA1, DIN4; Bacillus subtilis subsp. subtilis str. 168 bfmBAA, bfmBAB]: pyruvate + CoA + NAD+ = acetyl-CoA + CO2 + NADH
   note: multienzyme system   multi-step reaction (see R01699+R02569+R07618); natural substrates, multi-step reaction
   ids: KEGG R00209; MetaCyc PYRUVDEH-RXN; SABIO-RK 523; BRENDA BR53165
Gene names in square brackets are Swiss-Prot proteins with that EC number.

Pathway: photosynthetic 3-hydroxybutanoate biosynthesis (engineered) (MetaCyc pathway; reactions matched in BKMS-react)